MST1 (SGD:S000001677)
GO-CAM causal activity model. Organism: Saccharomyces cerevisiae S288C.

Annotated activities:
- MST1 has no recorded biological process [GO_REF:0000015]
- MST1 has threonine-tRNA ligase activity [PMID 21321019, PMID 2999113]
- MST1 has zinc ion binding [PMID 30358795]
Other statements:
- MST1 (located in mitochondrion) [PMID 14576278]
- MST1 (located in mitochondrion) [PMID 16823961]
- MST1 (located in mitochondrion) [PMID 24769239]
- MST1 (located in mitochondrion) [PMID 2999113]